Regulated entity: GNRH1
Type: protein
Organism: Homo sapiens
Identifier: P01148
Protein name: Progonadoliberin-1

Curated causal relations that act on it:
triptorelin (chemical) up-regulates the activity of GNRH1 by chemical activation.
  Evidence (PMID 22416801; Homo sapiens): The comparative effects of degarelix and GnRH agonists were assessed in two studies in a rat model of prostate cancer.14 In a 2‐month study, rats receiving the GnRH agonist, triptorelin (0.5 mg/kg daily), experienced an initial testosterone surge, followed by suppression to castration levels by day 28, which was maintained for the remainder of the study.

IRF2BPL (Probable E3 ubiquitin-protein ligase IRF2BPL) increases the expression of GNRH1 by transcriptional regulation.
  Evidence (PMID 17627301; Homo sapiens, neuron): EAP1 encoded a nuclear protein expressed in neurons involved in the inhibitory and facilitatory control of reproduction. EAP1 transactivated genes required for reproductive function, such as GNRH1, and repressed inhibitory genes, such as preproenkephalin. It contained a RING finger domain of the C3HC4 subclass required for this dual transcriptional activity.These results suggest that EAP1 is a transcriptional regulator that, acting within the neuroendocrine brain, contributes to controlling female reproductive function.

POU3F2 (POU domain, class 3, transcription factor 2) increases the expression of GNRH1 by transcriptional regulation (indirect).
  Evidence (PMID 11875100; Homo sapiens): Functional studies demonstrated that Brn-2 increased promoter activity of the human and mouse GnRH genes.

PITX1 (Pituitary homeobox 1) represses the expression of GNRH1 by transcriptional regulation (indirect).
  Evidence (PMID 19106114; Mus musculus): Knockdown of PITX1 or PITX2 isoforms impaired GNRH1 induction, and endogenous PITX1 bound to the candidate PITX binding site on the LHB promoter.

PITX2 (Pituitary homeobox 2) represses the expression of GNRH1 by transcriptional regulation (indirect).
  Evidence (PMID 19106114; Mus musculus, LbetaT2 cell): Knockdown of PITX1 or PITX2 isoforms impaired GNRH1 induction, and endogenous PITX1 bound to the candidate PITX binding site on the LHB promoter.